ModelSEED biochemistry: EC 5.3.3

68 reactions.

R07872 (rxn07662): 12-Oxo-9(Z)-dodecenoic acid <=> Traumatin. EC 5.3.3.-; dG'0 -0.0 +/- 0.0 kcal/mol (eQuilibrator); KEGG R07872; MetaCyc RXN-1349
3-methyl-5-oxo-2,5-dihydrofuran-2-acetate delta3-delat2-isomerase (rxn16087): 3-Methylmuconolactone => H+ + 4-Methyl-3-oxoadipate-enol-lactone. EC 5.3.3.-, 5.3.3.4, 5.5.1.-; KEGG R09225; MetaCyc RXN-10082
RXN-12520.c (rxn22966): trans-3-cis-5-dienoyl-CoA <=> TETRADEHYDROACYL-COA. EC 5.3.3.-; MetaCyc RXN-12520; Rhea 45240, 45241, 45242, 45243
RXN-12520.x (rxn22967): trans-3-cis-5-dienoyl-CoA <=> TETRADEHYDROACYL-COA. EC 5.3.3.-; MetaCyc RXN-12520; Rhea 45240, 45241, 45242, 45243; obsolete duplicate of rxn22966
(3S)-3-hydroxyretinol isomerase (rxn23617): 3S-all-trans-3-hydroxyretinol-RBPs <=> 3S-11-cis-3-hydroxyretinol-RBPs. EC 5.3.3.-; MetaCyc RXN-13359
3-hydroxyretinol isomerase (rxn23625): All-trans-3-hydroxyretinol-RBPs <=> 11-cis-3-hydroxyretinol-RBPs. EC 5.3.3.-; MetaCyc RXN-13368
RXN-4283.c (rxn23917): 24(25)-dihydrocycloartenol <=> 4alpha,14alpha-dimethyl-cholesta-8-enol. EC 5.3.3.-; MetaCyc RXN-4283; not balanced as written (MI:C:-1/H:-2)
RXN-4286.c (rxn23918): 4alpha-methyl-cholesta-8-enol <=> lophenol. EC 5.3.3.-; MetaCyc RXN-4286
unnamed reaction (rxn40719): methylthioribulose-1-phosphate <=> 1-(methylsulfanyl)xylulose 5-phosphate. EC 5.3.3.-; dG'0 -0.0 +/- 0.0 kcal/mol (eQuilibrator); MetaCyc RXN-14006; Rhea 57100, 57101, 57102, 57103
3-Oxo-delta5-steroid delta5-delat4-isomerase (rxn01914): 3-Oxo-delta5-steroid <=> 3-Oxo-delta4-steroid. EC 5.3.3.1; dG'0 0.0 +/- 0.0 kcal/mol (eQuilibrator); KEGG R02644
Delta5-3-ketosteroid isomerase (rxn07271): Campesterol <=> Campest-4-en-3beta-ol. EC 5.3.3.1; dG'0 0.0 +/- 0.0 kcal/mol (eQuilibrator); KEGG R07427; MetaCyc RXN-709; also called 3-oxosteroid Delta5-Delta4-isomerase
5-androstene-3,17-dione delta5-delta4-isomerase (rxn16802): 5-Androstene-3,17-dione <=> Androstenedione. EC 5.3.3.1; dG'0 0.0 +/- 0.0 kcal/mol (eQuilibrator); KEGG R09955; MetaCyc RXN66-362; Rhea 43936, 43937, 43938, 43939; also called androstenedione isomerase
cholest-5-en-3-one isomerase (rxn23109): cholest-5-en-3-one <=> Cholestenone. EC 5.3.3.1; dG'0 0.0 +/- 0.0 kcal/mol (eQuilibrator); MetaCyc RXN-12694; Rhea 32187, 32188, 32189, 32190
3-oxo-24-ethyl-cholest-5-ene isomerase (rxn23185): 3-oxo-24-ethyl-cholest-5-ene <=> 3-oxo-24-ethyl-cholest-4-ene. EC 5.3.3.1; dG'0 0.0 +/- 0.0 kcal/mol (eQuilibrator); MetaCyc RXN-12790
17-hydroxyprogesterone isomerase (rxn26981): pregn-5-ene-3,20-dione-17-ol <=> 17alpha-Hydroxyprogesterone. EC 5.3.3.1; dG'0 0.0 +/- 0.0 kcal/mol (eQuilibrator); MetaCyc RXN66-351
progesterone isomerase (rxn26983): pregn-5-ene-3,20-dione <=> Progesterone. EC 5.3.3.1; dG'0 0.0 +/- 0.0 kcal/mol (eQuilibrator); MetaCyc RXN66-354; Rhea 43928, 43929, 43930, 43931
delta5-3-keto steroid isomerase (rxn27218): 3-oxo-D5-steroids <=> 3-Oxo-Delta-4-Steroids. EC 5.3.3.1; MetaCyc STEROID-DELTA-ISOMERASE-RXN; Rhea 14709, 14710, 14711, 14712; also called 3-oxosteroid delta5-delta4-isomerase; 3-oxosteroid isomerase; delta5(or delta4)-3-keto steroid isomerase; delta5-3-oxosteroid isomerase
RXN-4263.c (rxn28280): campest-5-en-3-one <=> Campest-4-en-3-one. EC 5.3.3.1; dG'0 0.0 +/- 0.0 kcal/mol (eQuilibrator)
Isopentenyl-diphosphate delta3-delta2-isomerase (rxn00830): Isopentenyldiphosphate <=> DMAPP. EC 5.3.3.2; dG'0 -1.2 +/- 0.0 kcal/mol (openTECR); KEGG R01123; MetaCyc IPPISOM-RXN; BiGG IDI1, IPDDI, IPDDIi; Rhea 23284, 23285, 23286, 23287; also called isopentenyl-diphosphate D-isomerase; isopentenyl-diphosphate delta-isomerase; isopentenylpyrophosphate delta-isomerase; isopentenylpyrophosphate isomerase
Isopentenyl phosphate isomerase (rxn13773): Isopentenyl phosphate <=> DMAP. EC 5.3.3.2; dG'0 -0.7 +/- 0.4 kcal/mol (eQuilibrator)
isopentenylpyrophosphate isomerase (rxn19935): Isopentenyldiphosphate <=> DMAPP. EC 5.3.3.2; dG'0 -1.2 +/- 0.0 kcal/mol (openTECR); KEGG R01123; MetaCyc IPPISOM-RXN; BiGG IDI1, IPDDI, IPDDIi; Rhea 23284, 23285, 23286, 23287; also called Isopentenyl-diphosphate delta3-delta2-isomerase; isopentenyl-diphosphate D-isomerase; isopentenyl-diphosphate delta-isomerase; isopentenyl-diphosphate delta3-delta2-isomerase; obsolete duplicate of rxn00830, rxn19936
isopentenylpyrophosphate isomerase (rxn19936): Isopentenyldiphosphate <=> DMAPP. EC 5.3.3.2; dG'0 -1.2 +/- 0.0 kcal/mol (openTECR); KEGG R01123; MetaCyc IPPISOM-RXN; BiGG IDI1, IPDDI, IPDDIi; Rhea 23284, 23285, 23286, 23287; also called Isopentenyl-diphosphate delta3-delta2-isomerase; isopentenyl-diphosphate D-isomerase; isopentenyl-diphosphate delta-isomerase; isopentenyl-diphosphate delta3-delta2-isomerase; obsolete duplicate of rxn00830, rxn19935
Vinylacetyl-CoA delta3-delta2-isomerase (rxn02171): 3-Butenoyl-CoA <=> Crotonyl-CoA. EC 5.3.3.3; dG'0 -2.5 +/- 0.8 kcal/mol (eQuilibrator); KEGG R03031; MetaCyc VINYLACETYL-COA-DELTA-ISOMERASE-RXN; Rhea 10572, 10573, 10574, 10575; also called delta3-cis-delta2-trans-enoyl-CoA isomerase; vinylacetyl coenzyme A delta-isomerase; vinylacetyl coenzyme A isomerase; vinylacetyl-CoA delta-isomerase
5-oxo-2,5-dihydrofuran-2-acetate delta3-delat2-isomerase (rxn02971): Muconolactone => H+ + 3-oxoadipate-enol-lactone. EC 5.3.3.4; KEGG R04260; MetaCyc MUCONOLACTONE-DELTA-ISOMERASE-RXN; BiGG CATC; also called 2-Oxo-2,5-dihydrofuran-5-acetate delta3-delat2-isomerase; 5-oxo-4,5-dihydrofuran-2-acetate delta3-delta2-isomerase; muconolactone delta-isomerase; muconolactone isomerase
mucolactone isomerase (rxn12679): mucolactone <=> H+ + 3-oxoadipate-enol-lactone. EC 5.3.3.4
(S)-5-oxo-2,5-dihydrofuran-2-acetate delta3-delat2-isomerase (rxn15642): (S)-5-Oxo-2,5-dihydrofuran-2-acetate => H+ + 3-oxoadipate-enol-lactone. EC 5.3.3.4; KEGG R06990; MetaCyc MUCONOLACTONE-DELTA-ISOMERASE-RXN; Rhea 12348, 12349, 12350, 12351
5alpha-Cholest-7-en-3beta-ol delta7-delta8-isomerase (rxn02407): Lathosterol <=> Zymostenol. EC 5.3.3.5; dG'0 -1.6 +/- 2.1 kcal/mol (dGPredictor); KEGG R03353; MetaCyc RXN66-25; Rhea 15281, 15282, 15283, 15284; also called cholestenol delta-isomerase; delta7-cholestenol delta7-delta8-isomerase
4alpha-Methylcholesta-8-en-3beta-ol delta7-delta8-isomerase (rxn03192): 4alpha-Methylcholesta-8-en-3beta-ol <=> Methostenol. EC 5.3.3.5; KEGG R04671
delta8,24-Cholestadien-3beta-ol delta7-delta8-isomerase (rxn03281): Zymosterol <=> 5alpha-Cholesta-7,24-dien-3beta-ol. EC 5.3.3.5; dG'0 1.6 +/- 0.0 kcal/mol (openTECR); KEGG R04804; MetaCyc RXN66-320; Rhea 33999, 34000, 34001, 34002
R07484 (rxn07315): 4alpha-Methylfecosterol <=> 24-Methylene lophenol. EC 5.3.3.5; KEGG R07484; MetaCyc RXN-4161
RXN-11884.c (rxn22211): 4-methylzymosterol <=> 24-dehydrolophenol. EC 5.3.3.5; MetaCyc RXN-11884
RXN-11884.e (rxn38352): 4-methylzymosterol <=> 24-dehydrolophenol. EC 5.3.3.5; MetaCyc RXN-11884; obsolete duplicate of rxn22211, rxn38353
RXN-11884.r (rxn38353): 4-methylzymosterol <=> 24-dehydrolophenol. EC 5.3.3.5; MetaCyc RXN-11884; obsolete duplicate of rxn22211, rxn38352
RXN-4161.e (rxn38374): 4alpha-Methylfecosterol <=> 24-Methylene lophenol. EC 5.3.3.5; KEGG R07484; MetaCyc RXN-4161; obsolete duplicate of rxn07315, rxn38375
RXN-4161.r (rxn38375): 4alpha-Methylfecosterol <=> 24-Methylene lophenol. EC 5.3.3.5; KEGG R07484; MetaCyc RXN-4161; obsolete duplicate of rxn07315, rxn38374
RXN66-25.e (rxn38674): Lathosterol <=> Zymostenol. EC 5.3.3.5; dG'0 -1.6 +/- 2.1 kcal/mol (dGPredictor); KEGG R03353; MetaCyc RXN66-25; Rhea 15281, 15282, 15283, 15284; also called 5alpha-Cholest-7-en-3beta-ol delta7-delta8-isomerase; cholestenol delta-isomerase; delta7-cholestenol delta7-delta8-isomerase; obsolete duplicate of rxn02407, rxn38675
RXN66-25.r (rxn38675): Lathosterol <=> Zymostenol. EC 5.3.3.5; dG'0 -1.6 +/- 2.1 kcal/mol (dGPredictor); KEGG R03353; MetaCyc RXN66-25; Rhea 15281, 15282, 15283, 15284; also called 5alpha-Cholest-7-en-3beta-ol delta7-delta8-isomerase; cholestenol delta-isomerase; delta7-cholestenol delta7-delta8-isomerase; obsolete duplicate of rxn02407, rxn38674
RXN66-320.e (rxn38680): Zymosterol <=> 5alpha-Cholesta-7,24-dien-3beta-ol. EC 5.3.3.5; dG'0 1.6 +/- 0.0 kcal/mol (openTECR); KEGG R04804; MetaCyc RXN66-320; Rhea 33999, 34000, 34001, 34002; also called delta8,24-Cholestadien-3beta-ol delta7-delta8-isomerase; obsolete duplicate of rxn03281, rxn38681
RXN66-320.r (rxn38681): Zymosterol <=> 5alpha-Cholesta-7,24-dien-3beta-ol. EC 5.3.3.5; dG'0 1.6 +/- 0.0 kcal/mol (openTECR); KEGG R04804; MetaCyc RXN66-320; Rhea 33999, 34000, 34001, 34002; also called delta8,24-Cholestadien-3beta-ol delta7-delta8-isomerase; obsolete duplicate of rxn03281, rxn38680
Methylitaconate delta2-delta3-isomerase (rxn02204): Methylitaconate <=> Dimethylmaleic acid. EC 5.3.3.6; dG'0 -0.7 +/- 0.0 kcal/mol (openTECR); KEGG R03070; MetaCyc METHYLITACONATE-DELTA-ISOMERASE-RXN; Rhea 23480, 23481, 23482, 23483; also called methylitaconate delta-isomerase; methylitaconate isomerase
trans-Aconitate delta2-delta3-isomerase (rxn01606): trans-Aconitate <=> cis-Aconitate. EC 5.3.3.7; dG'0 0.8 +/- 0.7 kcal/mol (eQuilibrator); KEGG R02244; MetaCyc ACONITATE-DELTA-ISOMERASE-RXN; BiGG ACONIs; Rhea 17265, 17266, 17267, 17268; also called aconitate delta-isomerase; aconitate delta2-delta3-isomerase; aconitate isomerase; aconitate isomerase (spontaneous)
3-cis-Dodecenoyl-CoA delta3-cis-delta2-trans-isomerase (rxn02869): (3Z)-Dodecenoyl-CoA <=> (2E)-Dodecenoyl-CoA. EC 5.3.3.8; dG'0 0.0 +/- 0.0 kcal/mol (eQuilibrator); KEGG R04100; MetaCyc RXN-7931; Rhea 23716, 23717, 23718, 23719; also called acetylene-allene isomerase; delta3-cis-delta2-trans-enoyl-CoA isomerase; dodecenoyl-CoA (3Z)-(2E)-isomerase; dodecenoyl-CoA delta-isomerase
cis,cis-3,6-Dodecadienoyl-CoA delta3-cis-delta2-trans-isomerase (rxn03254): cis,cis-3,6-Dodecadienoyl-CoA <=> trans,cis-Lauro-2,6-dienoyl-CoA. EC 5.3.3.8; dG'0 0.0 +/- 0.0 kcal/mol (eQuilibrator); KEGG R04756
hexadecenoyl-coa cis-trans isomerization (rxn08706): Hexadecenoyl-CoA <=> H+ + (2E)-Hexadecenoyl-CoA. EC 5.3.3.8; BiGG HDCOAI
Octadecenoyl-coa cis-trans isomerization (rxn09038): Octadecenoyl-CoA <=> H+ + (2E)-Octadecenoyl-CoA. EC 5.3.3.8; BiGG ODECOAI
tetradecenoyl-coa cis-trans isomerization (rxn09288): Tetradecenoyl-CoA <=> H+ + (2E)-Tetradecenoyl-CoA. EC 5.3.3.8; BiGG TDECOAI
probable enoyl-CoA hydratase/isomerase (rxn19654): CIS-DELTA3-ENOYL-COA <=> TRANS-D2-ENOYL-COA. EC 5.3.3.8; MetaCyc ENOYL-COA-DELTA-ISOM-RXN; also called Acetylene-allene isomerase; Dodecenoyl-CoA delta-isomerase; delta(3)-cis-delta(2)-trans-enoyl-CoA isomerase; probable enoyl CoA-hydratase/isomerase
probable enoyl-CoA hydratase/isomerase (rxn19655): CIS-DELTA3-ENOYL-COA <=> TRANS-D2-ENOYL-COA. EC 5.3.3.8; MetaCyc ENOYL-COA-DELTA-ISOM-RXN; also called Acetylene-allene isomerase; Dodecenoyl-CoA delta-isomerase; delta(3)-cis-delta(2)-trans-enoyl-CoA isomerase; probable enoyl CoA-hydratase/isomerase; obsolete duplicate of rxn19654
RXN-12519.c (rxn22965): trans-2-cis-5-dienoyl-CoA <=> trans-3-cis-5-dienoyl-CoA. EC 5.3.3.8; MetaCyc RXN-12519
RXN-7836.c (rxn24471): Trans-3-enoyl-CoAs <=> TRANS-D2-ENOYL-COA. EC 5.3.3.8; MetaCyc RXN-7836
RXN-7836.x (rxn24472): Trans-3-enoyl-CoAs <=> TRANS-D2-ENOYL-COA. EC 5.3.3.8; MetaCyc RXN-7836; obsolete duplicate of rxn24471
unnamed reaction (rxn41686): (3E)-undec-3-enoyl-CoA <=> (3E)-undec-2-enoyl-CoA. EC 5.3.3.8; dG'0 0.0 +/- 0.0 kcal/mol (eQuilibrator); MetaCyc RXN-14777
R04565 (rxn03138): PGA1 => Prostaglandin C1. EC 5.3.3.9; KEGG R04565; MetaCyc PROSTAGLANDIN-A1-DELTA-ISOMERASE-RXN; also called (13E)-(15S)-15-hydroxy-9-oxoprosta-10,13-dienoate delta10-delta11-isomerase; prostaglandin A isomerase; prostaglandin-A1 delta-isomerase
5-Carboxymethyl-2-hydroxymuconate delta2,delta4-2-oxo,delta3-isomerase (rxn03040): 5-Carboxymethyl-2-hydroxymuconate <=> 5-Carboxy-2-oxohept-3-enedioate. EC 5.3.3.10; dG'0 -3.0 +/- 0.4 kcal/mol (eQuilibrator); KEGG R04379; MetaCyc 5.3.3.10-RXN; BiGG 5CMHMISO, R04379; Rhea 18813, 18814, 18815, 18816; also called 5-Carboxymethyl-2-hydroxymuconate; 5-carboxymethyl-2-hydroxymuconate delta-isomerase; delta2,delta4-2-oxo,delta3-isomerase
4-Carboxy-2-oxo-3-hexenedioate delta2,delta4-2-oxo,delta3-isomerase (rxn03092): 4-Carboxy-2-oxo-3-hexenedioate <=> 4-Carboxy-2-hydroxyhexa-2,4-dienedioate. EC 5.3.3.10; dG'0 3.9 +/- 0.2 kcal/mol (eQuilibrator); KEGG R04482
R07839 (rxn07630): 4-Oxalomesaconate <=> 4-Carboxy-2-hydroxyhexa-2,4-dienedioate. EC 5.3.3.10; dG'0 3.9 +/- 0.2 kcal/mol (eQuilibrator); KEGG R07839
4-oxalmesaconate isomerase (rxn12709): 4-oxalomesaconate (keto form) <=> 4-Carboxy-2-hydroxyhexa-2,4-dienedioate. EC 5.3.3.10
Isopiperitenone delta8-delta4-isomerase (rxn02684): Isopiperitenone => Piperitenone. EC 5.3.3.11; dG'0 -14.0 +/- 0.7 kcal/mol (eQuilibrator); KEGG R03782
isopiperitenone delta-isomerase (rxn19951): (-)-Isopiperitenone => Piperitenone. EC 5.3.3.11; dG'0 -14.0 +/- 0.7 kcal/mol (eQuilibrator); MetaCyc ISOPIPERITENONE-DELTA-ISOMERASE-RXN; also called isopiperitenone delta8-delta4-isomerase
L-Dopachrome delta7-delta2-isomerase (rxn02610): L-Dopachrome => DHICA. EC 5.3.3.12; KEGG R03673; MetaCyc DOPACHROME-DELTA-ISOMERASE-RXN; Rhea 13041, 13042, 13043, 13044; also called DCF; DCT; L-dopachrome isomerase; L-dopachrome keto-enol isomerase
(5Z,8Z,11Z,14Z,17Z)-eicosapentaenoate delta8,11-delta7,9-isomerase (rxn04363): Eicosapentaenoic acid <=> (5Z,7E,9E,14Z,17Z)-Eicosapentaenoate. EC 5.3.3.13; dG'0 -0.0 +/- 0.0 kcal/mol (eQuilibrator); KEGG R06502; MetaCyc 5.3.3.13-RXN; Rhea 14889, 14890, 14891, 14892; also called (5Z,8Z,11Z,14Z,17Z)-eicosapentaenoate delta8,11-delta7,8-isomerase (incorrect); (5Z,8Z,11Z,14Z,17Z)-eicosapentaenoate delta8,11-delta7,9-isomerase (trans-double-bond-forming); (5Z,8Z,11Z,14Z,17Z)-icosapentaenoate delta8,11-delta7,9-isomerase (trans-double-bond-forming); PFI
decenoyl-[acyl-carrier-protein] delta2-trans-delta3-cis-isomerase (rxn07455): (2E)-Decenoyl-[acp] <=> cis-3-Decenoyl-[acyl-carrier protein]. EC 5.3.3.14; KEGG R07639
beta-hydroxydecanoyl thioester dehydrase (rxn18982): Trans-D2-decenoyl-ACPs <=> Cis-delta-3-decenoyl-ACPs. EC 5.3.3.14; MetaCyc 5.3.3.14-RXN; also called FabM; decenoyl-[acyl-carrier protein] delta2-trans-delta3-cis-isomerase; decenoyl-[acyl-carrier-protein] delta2-trans-delta3-cis-isomerase; trans-2,cis-3-decenoyl-ACP isomerase
(5S,6S)-6-amino-5-hydroxycyclohexane-1,3-diene-1-carboxyate isomerase (rxn16553): trans-2,3-dihydro-3-hydroxyanthranilic acid <=> (1R,6S)-6-Amino-5-oxocyclohex-2-ene-1-carboxylate. EC 5.3.3.17; KEGG R09707; MetaCyc RXN-9031; Rhea 28182, 28183, 28184, 28185; also called phzF (gene name); trans-2,3-dihydro-3-hydroxyanthranilate isomerase
2-(1,2-epoxy-1,2-dihydrophenyl)acetyl-CoA isomerase (rxn16678): 2-Oxepin-2(3H)-ylideneacetyl-CoA => 2-(1,2-Epoxy-1,2-dihydrophenyl)acetyl-CoA. EC 5.3.3.18; KEGG R09837; MetaCyc RXN0-6510; Rhea 31843, 31844, 31845, 31846; also called 1,2-epoxyphenylacetyl-CoA isomerase (misleading); paaG (gene name)
unnamed reaction (rxn42793): 3-[(2E,5R)-5-hydroxy-7-oxabicyclo[4.1.0]heptan-2-ylidene]-2-oxopropanoate <=> 3-[(2Z,5R)-5-hydroxy-7-oxabicyclo[4.1.0]heptan-2-ylidene]-2-oxopropanoate. EC 5.3.3.19; dG'0 0.0 +/- 0.0 kcal/mol (eQuilibrator); MetaCyc RXN-16300
unnamed reaction (rxn45969): 3,5-tetradecadienoyl-CoA <=> (2E,4E)-tetradeca-2,4-dienoyl-CoA. EC 5.3.3.21; dG'0 0.0 +/- 0.0 kcal/mol (eQuilibrator); MetaCyc RXN-14714; Rhea 47468, 47469, 47470, 47471
unnamed reaction (rxn48007): Lutein => (3R,3'S)-beta,beta-carotene-3,3'-diol. EC 5.3.3.22; MetaCyc RXN-19294; Rhea 12729, 12730, 12731, 12732